5-phenylpent-4-enyl-1-hydroperoxide
Ovis aries, Comparative Toxicogenomics Database, MeSH C047254

Interactions in context:
- Acetaminophen inhibits the reaction [[PTGS1 protein results in increased metabolism of 5-phenylpent-4-enyl-1-hydroperoxide] which results in increased chemical synthesis of 5-phenylpent-4-enyl-1-ol] (PMID 12538810)
- PTGS1 protein results in increased metabolism of 5-phenylpent-4-enyl-1-hydroperoxide (PMID 12538810)
- [PTGS1 protein results in increased metabolism of 5-phenylpent-4-enyl-1-hydroperoxide] which results in increased chemical synthesis of 5-phenylpent-4-enyl-1-ol (PMID 12538810)
